Tamoxifen
Oryzias sinensis, Comparative Toxicogenomics Database, MeSH D013629

Effects on cell and tissue processes:
- Tamoxifen results in decreased hatching, in Embryo, Nonmammalian (PMID 36443945)
- Tamoxifen results in decreased oviposition (PMID 36443945)
